Organism: not recorded
Cofactors: Magnesium
EC: 3.1.3.25

Reactions catalysed
1D-myo-Inositol 3-phosphate + Water <=> Inositol + Phosphate

Enzyme or complex: Inositol-1-monophosphatase  (Inositol-1-monophosphatase, SGR_1672, UniProt B1VXN5)